A lipid-related gene of Rattus norvegicus (LIPID MAPS Proteome Database).

GO function: glycerophosphodiester phosphodiesterase activity (IEA)
GO process: glycerol metabolic process (IEA); lipid metabolic process (IEA)
Domains: Glycerophosphoryl diester phosphodiesterase; PLC-like phosphodiesterase, TIM beta/alpha-barrel domain

This is Gdpd2, glycerophosphodiester phosphodiesterase domain containing 2 (Rattus norvegicus).